Kinase or kinase group: PIK3CB (phosphatidylinositol-4,5-bisphosphate 3-kinase catalytic subunit beta)
Organism: Homo sapiens
Source: Phospho.ELM

Substrates and sites (1):
- PIK3CB (phosphatidylinositol-4,5-bisphosphate 3-kinase catalytic subunit beta): S1070 MAHTVRKDYRS; PMID 12502714
